Schematic depiction of the PKA/SHP2/STAT1 pathway
Protein kinase a suppresses antiproliferative effect of interferon-α in hepatocellular carcinoma by activation of protein tyrosine phosphatase SHP2. Yuwen Sheng, et al. J Biol Chem. 2025 Feb;301(2). PMC11849638, F9

Schematic depiction of the PKA/SHP2/STAT1 pathway. Elevated intracellular cAMP levels and activation of PKA can enhance PPTase activity of SHP2 and ultimately attenuate type I IFNs-induced activation of JAK/STAT signaling. In addition, type I IFN can upregulate the expression of COX2 and production of PGE2, thus forming a negative feedback loop by activating PKA/SHP2 axis to attenuate the JAK/STAT pathway signaling

Automatic matches of the figure's words to Homo sapiens gene names (unchecked): IFNAR1, IFNAR2, PDE4D, TYK2, RACK1, STAT2, JAK1, STAT1, IRF9, MT-CO2
